MNXR178011: TEICHOICSYN5-RXN.c

Reaction: UDP + [(2-Glc)-Gro-P]n-Gro-P-ManNAc-GlcNAc-PP-undecaprenol = (Gro-P)n-Gro-P-ManNAc-GlcNAc-PP-undecaprenol + UDP-alpha-D-glucose
Not balanced or not checked.
Compounds:
- UDP (MNXM1102128; chebi:58223), C9H11N2O12P2, charge -3, SMILES O=C1C=CN([C@@H]2O[C@H](COP(=O)([O-])OP(=O)([O-])[O-])[C@@H](O)[C@H]2O)C(=O)N1
- [(2-Glc)-Gro-P]n-Gro-P-ManNAc-GlcNAc-PP-undecaprenol (MNXM12982; metacycM:Teichoic-P-Gro-Glc), C83H137N2O32P4*, charge -4, SMILES [*]OC[C@H](COP(=O)([O-])OC[C@@H](O)COP(=O)([O-])O[C@H]1[C@H](O)[C@H](NC(C)=O)[C@H](O[C@H]2[C@H](O)[C@@H](NC(C)=O)[C@@H](OP(=O)([O-])OP(=O)([O-])OC/C=C(/C)CC/C=C(/C)CC/C=C(/C)CC/C=C(/C)CC/C=C(/C)CC/C=C(/C)CC/C=C(/C)CC/C=C(/C)CC/C=C(\C)CC/C=C(\C)CCC=C(C)C)O[C@@H]2CO)O[C@@H]1CO)O[C@H]1O[C@H](CO)[C@@H](O)[C@H](O)[C@H]1O
- (Gro-P)n-Gro-P-ManNAc-GlcNAc-PP-undecaprenol (MNXM12981; metacycM:Teichoic-P-Gro), C77H127N2O27P4*, charge -4, SMILES [*]OC[C@@H](O)COP(=O)([O-])OC[C@@H](O)COP(=O)([O-])O[C@H]1[C@H](O)[C@H](NC(C)=O)[C@H](O[C@H]2[C@H](O)[C@@H](NC(C)=O)[C@@H](OP(=O)([O-])OP(=O)([O-])OC/C=C(/C)CC/C=C(/C)CC/C=C(/C)CC/C=C(/C)CC/C=C(/C)CC/C=C(/C)CC/C=C(/C)CC/C=C(/C)CC/C=C(\C)CC/C=C(\C)CCC=C(C)C)O[C@@H]2CO)O[C@@H]1CO
- UDP-alpha-D-glucose (MNXM1364019; chebi:58885), C15H22N2O17P2, charge -2, SMILES O=C1C=CN([C@@H]2O[C@H](COP(=O)([O-])OP(=O)([O-])O[C@H]3O[C@H](CO)[C@@H](O)[C@H](O)[C@H]3O)[C@@H](O)[C@H]2O)C(=O)N1
EC numbers: 2.4.1.52 (poly(glycerol-phosphate) alpha-glucosyltransferase)

The same reaction in each source database:
- ModelSEED rxn27284 (TEICHOICSYN5-RXN.c): Teichoic-P-Gro + UDP-GLUCOSE = UDP + Teichoic-P-Gro-Glc
- ModelSEED rxn43295: UDP-glucose + Teichoic-P-Gro = UDP + Teichoic-P-Gro-Glc
